Organism: Mus musculus (Mouse)

Member: Golgi-resident adenosine 3',5'-bisphosphate 3'-phosphatase, gene Bpnt2, UniProt Q80V26, EC 3.1.3.7
  adenosine 3',5'-bisphosphate + H2O = AMP + phosphate [RHEA:10040] PMID:18695242
  Cofactors: Mg(2+)
  Regulation: Strongly inhibited by lithium.
  Location: Golgi apparatus. Golgi apparatus, trans-Golgi network membrane; Single-pass type II membrane protein
  Evidence for the pathway: curator inference (PMID:18695242)

Pathway: Sulfur metabolism in Mus musculus (Mouse).
